Relations of Homo sapiens MTMR2 in Recon X, through Pathway Commons
These relations were computed from reaction records, so a cited paper may support only one of the underlying steps.

MTMR2 catalyses a step that follows the step catalysed by FLAD1 [PMID 14977409, 16643857, 17049878, 17466261].
MTMR2 catalyses a step that precedes the step catalysed by DEGS1 [PMID 9188692, 14977409, 17466261]; ENPP1 [PMID 1315502, 14977409, 17466261]; PRODH2 [PMID 10192398, 14977409, 17466261].
MTMR2 controls transport of the chemical FAD [PMID 14977409, 17466261].